MNXR169634: reaction in the MetaNetX namespace

Reaction: nitric oxide (MNXM1107902) + superoxide (MNXM1107906) = peroxynitrite (MNXM6378)
Mass and charge balanced.
Compounds:
- nitric oxide (MNXM1107902; chebi:16480), NO, charge 0, SMILES [N]=O
- superoxide (MNXM1107906; chebi:18421), O2, charge -1, SMILES [O][O-]
- peroxynitrite (MNXM6378; chebi:25941), NO3, charge -1, SMILES O=NO[O-]

The same reaction in each source database:
- MetaCyc RXN-23276: nitric oxide + superoxide => peroxynitrite
- Rhea 51188: superoxide + nitric oxide = peroxynitrite
